Text mining of the figure suggests these Homo sapiens genes: VEGFB, VEGFC, VEGFA, VEGFD, PGF

Caption: Effects of RLH activation on vascular endothelial growth factor (VEGF) tissue responses. The activation of the RIG-like helicase (RLH) pathway inhibits VEGF effector responses, resulting in decreased mucus metaplasia, angiogenesis, inflammation, and edema. It also abrogates VEGF-mediated cytoprotection by increasing cellular apoptosis.
Paper: Studies of Vascular Endothelial Growth Factor in Asthma and Chronic Obstructive Pulmonary Disease. Chun Geun Lee, et al. Proc Am Thorac Soc. 2011 Nov 1;8(6):512-515. PMC3359071, F2
Pathway figure: Effects of RLH activation on vascular endothelial growth factor (VEGF) tissue responses
